MNXR156921: Exchange of MetArgLeu

Reaction: Methionyl-Arginyl-Leucine (MNXM744793) [side 1] = Methionyl-Arginyl-Leucine (MNXM744793) [side 2]
Mass and charge balanced. Transport between compartments.
Compounds:
- Methionyl-Arginyl-Leucine (MNXM744793; biggM:metargleu), C17H35N6O4S, charge 1, SMILES CSCC[C@@H](N)C(=O)N[C@@H](CCCNC(N)=[NH2+])C(=O)N[C@H](CC(C)C)C(=O)O

The same reaction in each source database:
- BiGG EX_metargleu_e (Exchange of MetArgLeu): Methionyl-Arginyl-Leucine [model boundary] = Methionyl-Arginyl-Leucine [extracellular]
